# PauR (pauR, PA5301); also called ycjC

Organism: Pseudomonas aeruginosa PAO1
Location: Cytoplasmic
General function: polyamine catabolic process
Specific function: sequence-specific DNA binding, DNA binding, putrescine binding